Biosynthesis of Cerebrin 3 in an organism that the file does not name
Subsystem of OptFlux repository model iMA871, a genome-scale metabolic model of an organism that the file does not name. It holds 2 reactions and 1 gene.

1. Ceramide synthase (940), EC 2.3.1.24
   Octadecenoyl-CoA_C39H68N7O17P3S + Phytosphingosine(C18) -> Coenzyme A_C21H36N7O16P3S + Cerebrin 1(comp. B)  (cytoplasm)
   Genes: g52868

2. Ceramide synthase (944), EC 2.3.1.24
   Sphinganine(C18) + Octadecanoyl-CoA -> Cerebrin 2(comp. A) + Coenzyme A_C21H36N7O16P3S  (cytoplasm)
   Genes: g52868